Reaction: 1,2-Diacyl-3-O-galactosyl-sn-glycerol(18:1(9Z)/16:2(9Z,12Z)) + 2 an oxidized ferredoxin [iron-sulfur] cluster + 2 H2O = Monogalactosyldiacylglycerol (1-(9Z)-octadecenoyl,2-(9Z)-hexadecenoyl, 18:1(9Z)/16:1(9Z)) + 2 a reduced ferredoxin [iron-sulfur] cluster + O2
Not balanced or not checked.
Compounds:
- 1,2-Diacyl-3-O-galactosyl-sn-glycerol(18:1(9Z)/16:2(9Z,12Z)) (MNXM1093374; biggM:mgdg1819Z162n4)
- an oxidized ferredoxin [iron-sulfur] cluster (MNXM178; metacycM:Oxidized-ferredoxins), Fe2S2*8, charge 2, SMILES [*][*][Fe+3]1([*][*])[S-2][Fe+3]([*][*])([*][*])[S-2]1
- H2O (WATER; mnx:WATER), H2O, charge 0, SMILES [H]O[H]
- Monogalactosyldiacylglycerol (1-(9Z)-octadecenoyl,2-(9Z)-hexadecenoyl, 18:1(9Z)/16:1(9Z)) (MNXM147159; biggM:mgdg1819Z1619Z)
- a reduced ferredoxin [iron-sulfur] cluster (MNXM169; metacycM:Reduced-ferredoxins), Fe2S2*8, charge 1, SMILES [*][*][Fe+2]1([*][*])[S-2][Fe+3]([*][*])([*][*])[S-2]1
- O2 (MNXM735438; chebi:15379), O2, charge 0, SMILES O=O

The same reaction in each source database:
- BiGG: 2 Oxidized ferredoxin + 2 H2O H2O + 1,2-Diacyl-3-O-galactosyl-sn-glycerol(18:1(9Z)/16:2(9Z,12Z)) = 2 Reduced ferredoxin + 2 H+ + Monogalactosyldiacylglycerol (1-(9Z)-octadecenoyl,2-(9Z)-hexadecenoyl, 18:1(9Z)/16:1(9Z)) + O2 O2

Names: Delta-12 desaturase (18:1(9Z)/16:2(9Z,12Z))(MGDG sn-2)

Source identifiers: BiGG MGDGD12DS_OLE_HDDE_sn2_h
MetaNetX MNXR159613
